Equation: L-arginyl-[protein] + S-adenosyl-L-methionine = N(5)-methyl-L-arginyl-[protein] + S-adenosyl-L-homocysteine + H(+)
Left side:
- L-arginyl-[protein]: GENERIC:10532; reactive part L-arginine residue (CHEBI:29965)
- S-adenosyl-L-methionine [S-adenosyl-L-methionine zwitterion]: CHEBI:59789; formula C15H23N6O5S, charge 1; SMILES C[S+](CC[C@H]([NH3+])C(=O)[O-])C[C@H]1O[C@@H](n2cnc3c(N)ncnc32)[C@H](O)[C@@H]1O
Right side:
- N(5)-methyl-L-arginyl-[protein]: GENERIC:11993; reactive part N(5)-methyl-arginine residue (CHEBI:88222)
- S-adenosyl-L-homocysteine [S-adenosyl-L-homocysteine zwitterion]: CHEBI:57856; formula C14H20N6O5S, charge 0; SMILES Nc1ncnc2c1ncn2[C@@H]1O[C@H](CSCC[C@H]([NH3+])C(=O)[O-])[C@@H](O)[C@H]1O
- H(+) [hydron]: CHEBI:15378; formula H, charge 1; SMILES [H+]
Reaction SMILES (left to right): *N[C@@H](CCCNC(N)=[NH2+])C(*)=O.C[S+](CC[C@H]([NH3+])C(=O)[O-])C[C@H]1O[C@@H](N2C=NC3=C2N=CN=C3N)[C@H](O)[C@@H]1O>>*N[C@@H](CCCN(C)C(N)=[NH2+])C(*)=O.NC1=NC=NC2=C1N=CN2[C@@H]1O[C@H](CSCC[C@H]([NH3+])C(=O)[O-])[C@@H](O)[C@H]1O.[H+]
Status: approved, chemically balanced.

Literature: PMID:9873020, PMID:17448464, PMID:11856739

Enzyme classification: EC 2.1.1.322, type IV protein arginine methyltransferase
Gene Ontology function: GO:0019702 protein arginine N5-methyltransferase activity
Cross-references: MetaCyc RXN-16890; KEGG R11221
Rhea entry RHEA:48116.
